Organism: Pyrococcus furiosus (strain ATCC 43587 / DSM 3638 / JCM 8422 / Vc1)

Sub-pathway: XMP from IMP
Step 1 of 1: Inosine-5'-monophosphate dehydrogenase, gene guaB (PF0285), UniProt P42851, EC 1.1.1.205
  IMP + NAD(+) + H2O = XMP + NADH + H(+) [RHEA:11708]
  Cofactors: K(+)
  Regulation: Mycophenolic acid (MPA) is a non-competitive inhibitor that prevents formation of the closed enzyme conformation by binding to the same site as the amobile flap. In contrast, mizoribine monophosphate (MZP) is a competitive inhibitor that induces the closed conformation. MPA is a potent inhibitor of mammalian IMPDHs but a poor inhibitor of the bacterial enzymes. MZP is a more potent inhibitor of bacterial IMPDH.
  Evidence for the pathway: by sequence model

Pathway: XMP biosynthesis via de novo pathway (purine metabolism) in Pyrococcus furiosus (strain ATCC 43587 / DSM 3638 / JCM 8422 / Vc1).
